Organism: Homo sapiens

Regulation collected from pathway and interaction resources:
STAT6 (Signal transducer and activator of transcription 6) regulates transcription of [this gene product] [PAZAR; PMID 21828071]
hsa-miR-142-3p targets the mRNA of [this gene product] [miRTarBase; PMID 23650616]
Small molecules without a cited paper, each acts on [this gene product]: 5311 [CancerDrugsDB]

Intercellular roles and location: cell surface, ecm, extracellular, intracellular, ligand, ligand regulator, plasma membrane, plasma membrane transmembrane, receptor, transmembrane, transmembrane predicted

Target: LRRC32
Identifier: Q14392
Protein name: Transforming growth factor beta activator LRRC32